Pathway figure: CXCL5 Downregulation in Villous Tissue Is Correlated With Recurrent Spontaneous Abortion
Paper: CXCL5 Downregulation in Villous Tissue Is Correlated With Recurrent Spontaneous Abortion. Sainan Zhang, et al. Front Immunol. 2021;12:717483. PMC8486294, F7
Text mining of the figure suggests these Homo sapiens genes: CXCR2, TRO, CXCL5, VIM

Caption: A schematic diagram of CXCL5 promoting trophoblast migration, invasion, and EMT process through PI3K/AKT/ERK1/2 signaling pathway. Trophoblast cells express CXCR2, which is the receptor of CXCL5. Exogenous CXCL5 combined with CXCR2 promotes the EMT process through the activation of the PI3K/AKT/ERK1/2 signaling pathway and consequently increases the invasiveness and migration of trophoblast cells. Conversely, downregulation of CXCL5 results in insufficient invasion and therefore is correlated with the pathology of RSA. In addition, E, P, HCG, and DSCs participate in regulating CXCL5 and CXCR2 expression of trophoblast cells within the microenvironment of pregnancy at the maternal–fetal interface. CXCL5, C-X-C motif chemokine ligand 5; EMT, epithelial-to-mesenchymal transition.
